LINC02378 (Homo sapiens): relations recorded in Comparative Toxicogenomics Database

LINC02378 is affected by aflatoxin B1 [PMID 30157460].